Automatic matches of the figure's words to Homo sapiens gene names (unchecked): MTOR, DUT, CYP3A5, GNS, TIMELESS, POLD3, RRAGA, IL2, GINS4, DTL, SLC27A2, RRAGC, ORC3, ORC2, CENPM, CDCA3, ETS1, SPARC, SET, FOS

Caption: Enrichment results of within cell line comparison DEG list (a) DEG scores were given for each gene for Day 3 according to the indicated formula and the GSEA was performed to find the enriched Hallmark pathways with their enrichment scores, (b) the STRING was used to perform pathway analysis and to find the enriched pathways. Only top 5 KEGG pathways with the smallest FDR values, and Uniprot annotated keyword related to damage was shown for clarity. ES: enrichment score, NOM p-val: nominal p value, FDR: false discovery rate.
Paper: Transcriptome profiles associated with selenium-deficiency-dependent oxidative stress identify potential diagnostic and therapeutic targets in liver cancer cells. Damla GÖZEN, et al. Turk J Biol. 2021;45(2):149-161. PMC8068766, F4
Pathway figure: Transcriptome profiles associated with selenium-deficiency-dependent oxidative stress identify potential diagnostic and therapeutic targets in liver cancer cells
